Sugar for the brain: the role of glucose in physiological and pathological brain function
Sugar for the brain: the role of glucose in physiological and pathological brain function. Philipp Mergenthaler, et al. Trends Neurosci. ;36(10):587-597. PMC3900881, Figure 2

(a) Major pathways of glucose metabolism. Hexokinase uses ATP to phosphorylate glucose to glucose-6-phosphate (Glc-6-P) in the first irreversible step of the glycolytic pathway. Glc-6-P regulates hexokinase activity by feedback inhibition [], and it is a ‘branch-point’ metabolite that has alternative metabolic fates. Glc-6-P can continue down the glycolytic pathway to generate pyruvate that can then be used in mitochondria by oxidative metabolism via the tricarboxylic acid (TCA) cycle. It can also enter the pentose phosphate shunt pathway (PPP) to generate NADPH for management of oxidative stress and precursors for nucleic acid biosynthesis, and, in astrocytes, it is a precursor for glycogen. Most of the glucose carbon derived from the PPP re-enters the glycolytic pathway downstream of Glc-6-P. The glycolytic pathway produces a net of 2 ATP per molecule of glucose and oxidation of pyruvate via acetyl coenzyme A (acetyl CoA) in the TCA cycle produces about 30 ATP for a total of about 32 ATP. Formation of pyruvate from glucose requires regeneration of NAD+ from NADH produced by the glyceraldehyde-3-phosphate dehydrogenase reaction by the malateaspartate shuttle (MAS). NADH cannot cross the mitochondrial membrane, and the MAS transfers cytoplasmic NADH to the mitochondria where it is oxidized via the electron transport chain (ETC). When glycolytic flux exceeds that of the MAS or the TCA cycle rate, or during hypoxic or anoxic conditions, NAD+ is regenerated by the lactate dehydrogenase (LDH) reaction that converts pyruvate to lactate. Because intracellular accumulation of lactate would cause reversal of the LDH reaction, lactate must be released from the cell by monocarboxylic acid transporters (MCT). Exit of lactate eliminates pyruvate as an oxidizable substrate for that cell and limits the ATP yield per glucose to two. (b) Three models for the fate of lactate generated in brain from blood-borne glucose or astrocytic glycogen. The astrocyte-to-neuron lactate shuttle (ANLS) was proposed on the basis of glutamate-evoked increases in glucose utilization and lactate release by cultured astrocytes (reviewed in []). In brief, the model states that Na+-dependent uptake of neurotransmitter glutamate from the synaptic cleft by astrocytes generates a demand for 2 ATP in astrocytes, one to extrude Na+ and one to convert glutamate into glutamine in the glutamate-glutamine cycle (). The model states that this ATP is generated by the glycolytic pathway and is associated with release of lactate from astrocytes and its uptake by nearby neurons where it is oxidized. Thereby astrocyte-neuron metabolic coupling is linked with the glutamate-glutamine cycle and excitatory neurotransmission. Thus, during brain activation glycolytic upregulation is stated to occur in astrocytes, with astrocyte-derived lactate providing the major fuel for neurons. The neuron-toastrocyte lactate shuttle (NALS) is based on kinetics of glucose uptake into brain cells in response to increased metabolic demand and different model assumptions compared with the ANLS []. Here, glucose is predicted to be predominantly taken up into neurons due to their high energy demand and the higher transport rate of the neuronal glucose transporter, GLUT3, compared with the astrocytic glucose transporter, GLUT1 []. Lactate is posited to be generated by neurons and taken up by astrocytes. The lactate release model [] is based on the observed mismatch between total glucose utilization and oxidative metabolism and measured lactate release from brain during brain activation in vivo. If lactate were produced and locally oxidized, total and oxidative metabolism would be similar in magnitude. However, the rise in oxidative metabolism varies with experimental condition and pathways stimulated, it is much less than that of total glucose utilization []. Astrocytes have a much faster and greater capacity for lactate uptake from extracellular fluid, and for lactate dispersal among gap junction-coupled astrocytes compared with neuronal lactate uptake and shuttling of lactate to neurons []. Astrocytic endfeet surround the vasculature, and can discharge lactate to perivascular fluid for efflux from brain.
